Zoledronate trisodium (USAN)
KEGG drug D06379
Also called: Zoledronate trisodium hydrate

[Properties]
  Formula: (C5H7N2O7P2. 3Na)5. 2H2O
  Exact mass: 1725.7319
  Mol weight: 1726.21

[Efficacy]
  Antiresorptive, Osteoporosis agent, Farnesylpyrophosphate synthetase inhibitor

[Targets]
  FDPS

[Pathways of the targets]
  Terpenoid backbone biosynthesis (hsa00900)

[Class]
  Musculo-skeletal system agent
  DG03232  Osteoporosis agent
  DG01600  Bisphosphonate

[Classification]
  Anatomical Therapeutic Chemical (ATC) classification > M MUSCULO-SKELETAL SYSTEM > M05 DRUGS FOR TREATMENT OF BONE DISEASES > M05B DRUGS AFFECTING BONE STRUCTURE AND MINERALIZATION > M05BA Bisphosphonates > M05BA08 Zoledronic acid
  Drug groups > Musculo-skeletal system agent > DG03232  Osteoporosis agent > DG01600  Bisphosphonate > DG00787  Zoledronic acid
  Target-based classification of drugs > Enzymes > Transferases (EC2) > Alkyl/Aryl transferases > FDPS

[Comment]
  Bisphosphonate
  ATC code: M05BA08
  Chemical structure group: DG00787
  Product (DG00787): D01968<JP/US>

[Cross-references]
  CAS: 165800-08-8
  PubChem: 47208036
  LigandBox: D06379
